L-Sorbose 1P (cpd01850) in ModelSEED biochemistry

formula C6H11O9P, charge -2, mass 259.0; SMILES O=C(COP(=O)([O-])[O-])[C@@H](O)[C@H](O)[C@@H](O)CO; InChIKey ZKLLSNQJRLJIGT-OTWZMJIISA-L

Synonyms: 1-O-phosphonato-L-sorbose; keto-L-sorbose 1-P; keto-L-sorbose 1-phosphate; L-Sorbose 1-phosphate; L-sorbose 1-P; L-sorbose 1-phosphate; L-sorbose-1-phosphate; L-xylo-Hexulose 1-phosphate

KEGG C02888; MetaCyc CPD-531, L-sorbose-1-phosphate; ChEBI 137409

Formed in:
- L-Sorbose + Protein N-pros-phosphohistidine <=> L-Sorbose 1P + Protein histidine (rxn06578, EC 2.7.1.69)
- H+ [inside] + PTSH-PHOSPHORYLATED [inside] + L-sorbose [outside] <=> L-Sorbose 1P [inside] + Protein-Histidines [inside] (rxn44723)
- H+ [inside] + PTSH-PHOSPHORYLATED [inside] + keto-L-sorbose [outside] <=> L-Sorbose 1P [inside] + Protein-Histidines [inside] (rxn47704)
- keto-L-sorbose [outside] + N(pros)-phospho-L-histidyl-[protein] [inside] <=> L-Sorbose 1P [inside] + L-histidyl-[protein] [inside] (rxn52784)
Consumed in:
- NADPH + H+ + L-Sorbose 1P <=> NADP + D-glucitol 6-phosphate (rxn02313, EC 1.1.1.-)
- H+ + L-Sorbose 1P + NADH-P-OR-NOP <=> D-glucitol 6-phosphate + NAD-P-OR-NOP (rxn20698, EC 1.1.1.-)
- NADH + H+ + L-Sorbose 1P <=> NAD + D-glucitol 6-phosphate (rxn37015, EC 1.1.1.-)